Organism: Homo sapiens
Source: UniProt family, family

Members (4):
CCDC144A, CCDC144BP, CCDC144CP, CCDC144NL

Category: CCDC144